# DnaJ homolog subfamily B member 14
KEGG ortholog K09520
Symbol: DNAJB14

[Functional classification]
  KEGG Orthology (KO) > Brite Hierarchies > Protein families: genetic information processing > Chaperones and folding catalysts
  Chaperones and folding catalysts > Heat shock proteins > HSP40 / DNAJ

[Genes in model organisms]
  Homo sapiens (human): DNAJB14
  Mus musculus (house mouse): Dnajb14
  Rattus norvegicus (rat): Dnajb14
  Danio rerio (zebrafish): dnajb14

[References]
  Sopha P et al. A novel mammalian ER-located J-protein, DNAJB14, can accelerate ERAD of misfolded membrane proteins. Cell Struct Funct 37:177-87 (2012) doi:10.1247/csf.12017
